Type: protein
Organism: Homo sapiens

Curated causal relations that act on it:
TAL1 (T-cell acute lymphocytic leukemia protein 1) increases the expression of [this protein] by transcriptional regulation.
  Evidence (PMID 20028976): Tal1 expression activated [this protein] expression, whereas Tal1 knock-down reduced [this protein] expression and ubiquitin transfer activity. Binding of Tal1 to [this protein] was confirmed by chromatin immunoprecipitation.

Ub:E1 (UBA1 substrate) (complex: UBA1, Ubiquitin) up-regulates the activity of [this protein] by ubiquitination.
  Evidence (PMID 34199813; Homo sapiens): The ubiquitination process is mediated sequentially by three classes of enzymes consisting of a Ub-activating enzyme E1, a Ub-conjugating enzyme E2, and a Ub ligase E3. Ub is first activated by E1 in an adenosine 5′-triphosphate (ATP)-dependent manner t

Ub:E1 (UBA6 substrate) (complex: UBA6, Ubiquitin) up-regulates the activity of [this protein] by ubiquitination.
  Evidence (PMID 34199813; Homo sapiens): The ubiquitination process is mediated sequentially by three classes of enzymes consisting of a Ub-activating enzyme E1, a Ub-conjugating enzyme E2, and a Ub ligase E3. Ub is first activated by E1 in an adenosine 5′-triphosphate (ATP)-dependent manner t

Regulated entity: UBE2H
Identifier: P62256
Protein name: Ubiquitin-conjugating enzyme E2 H